MNXR95294: Blood group intracellular transport

Reaction: VI3NeuAc-nLc6Cer (MNXM731277) [side 1] = VI3NeuAc-nLc6Cer (MNXM731277) [side 2]
Mass and charge balanced. Transport between compartments.

The same reaction in each source database:
- BiGG ACNGALACGLCGAL14ACGLCGALGLUSIDEte_cho (Blood group intracellular transport): VI3NeuAc-nLc6Cer [cytosol] = VI3NeuAc-nLc6Cer [extracellular]
- BiGG ACNGALACGLCGAL14ACGLCGALGLUSIDEtg_cho (Blood group intracellular transport): VI3NeuAc-nLc6Cer [cytosol] = VI3NeuAc-nLc6Cer [Golgi]
- BiGG EX_acngalacglcgal14acglcgalgluside_cho_e (VI3NeuAc-nLc6Cer exchange): VI3NeuAc-nLc6Cer [model boundary] = VI3NeuAc-nLc6Cer [extracellular]
